Pathway figure: Different proteins on the Wnt signaling pathway
Paper: The Effects of Different Factors on the Behavior of Neural Stem Cells. Lixiang Huang, et al. Stem Cells Int. 2017;2017:9497325. PMC5735681, F1
Candidate Homo sapiens genes, from OCR of the figure and alias matching: WNT7A, APC, CTNNB1, WNT3A, GSK3B
Candidate Mus musculus genes, from OCR of the figure and alias matching: Wnt7a, Apc, Ctnnb1, Wnt3a, Gsk3b

Caption: Effects of different proteins on the Wnt signaling pathway. (a) The increase in the expression of Wnt7a activated the Wnt7a/β-catenin-cyclinD1 pathway, which stimulated the proliferation of NSCs, and induced the Wnt7a/β-catenin-Ngn2 pathway, which promoted the neuronal differentiation (the red arrows). In the cerebral cortex of mice, the overexpression of Wnt7a could increase the level of Ngn-1 mRNA and then induce the differentiation of NSCs into neurons (the green arrows). (b) The overexpression of Wnt3a activated the Wnt signaling pathway and promoted the proliferation and neuronal differentiation of NSCs. (c) The loss of FMRP resulted in a decrease in the level of β-catenin, then downregulated the expression of Ngn-1 and reduced neuronal differentiation.
